2E-7Z-hexadeca-2-7-dienoyl-ACPs (cpd37206) in ModelSEED biochemistry

formula C27H46N2O8PRS, charge -2; SMILES *[NH2+][C@@H](COP(=O)([O-])OCC(C)(C)[C@@H](O)C(=O)NCCC(=O)NCCSC(=O)/C=C/CCC/C=C\CCCCCCCC)C(*)=O

Synonyms: a (2E,7Z)-hexadeca-2,7-dienoyl-[acp]

MetaCyc 2E-7Z-hexadeca-2-7-dienoyl-ACPs

Formed in:
- 3R-7Z-3-hydroxy-hexadec-7-enoyl-ACPs <=> H2O + 2E-7Z-hexadeca-2-7-dienoyl-ACPs (rxn45433)
- NAD + 7Z-hexadec-7-enoyl-ACPs <=> NADH + H+ + 2E-7Z-hexadeca-2-7-dienoyl-ACPs (rxn47633)